Pathway: glycerol degradation via glycerol kinase pathway
Organism: Saccharomyces cerevisiae (strain ATCC 204508 / S288c) (Baker's yeast)

Class: Polyol metabolism

Sub-pathway: sn-glycerol 3-phosphate from glycerol
Step 1 of 1: Glycerol kinase, gene GUT1 (YHL032C), UniProt P32190, EC 2.7.1.30
  glycerol + ATP => sn-glycerol 3-phosphate + ADP + H(+) [RHEA:21644] PMID:8358828
  Function: Key enzyme in the regulation of glycerol uptake and metabolism. Catalyzes the phosphorylation of glycerol to yield sn-glycerol 3-phosphate.
  Evidence for the pathway: curator inference (PMID:8358828)

Sub-pathway: glycerone phosphate from sn-glycerol 3-phosphate (anaerobic route)
Step 1 of 1: Glycerol-3-phosphate dehydrogenase, mitochondrial, gene GUT2 (YIL155C), UniProt P32191, EC 1.1.5.3
  a quinone + sn-glycerol 3-phosphate = dihydroxyacetone phosphate + a quinol [RHEA:18977]
  Cofactors: FAD
  Location: Mitochondrion inner membrane. Mitochondrion intermembrane space
